Relations of Homo sapiens MAP7D1 in Comparative Toxicogenomics Database, through Pathway Commons
This database curates links between chemicals and genes. Its gene-to-gene pairs are inferred by rule, often only because both genes are linked to the same chemical, so the cited papers may not show a direct effect.

MAP7D1 is affected by (+)-catechin [PMID 24763279]; 17beta-hydroxy-5alpha-androstan-3-one [PMID 29581250]; 4,4'-sulfonyldiphenol [PMID 31601247, 34186270]; Arsenic [PMID 25304211]; CGP 52608 [PMID 28238834]; FR900359 [PMID 37730182]; N(alpha)-methyl-L-tryptophan [PMID 31054353]; Selenium [PMID 19244175]; aflatoxin B1 [PMID 22100608]; aristolochic acid A [PMID 33212167]; benzo[a]pyrene [PMID 22228805, 30157460, 32234424]; benzo[a]pyrene diol epoxide I [PMID 20382639]; bisphenol A [PMID 34186270]; caffeine [PMID 35688186]; chloropicrin [PMID 26352163]; cobalt dichloride [PMID 19376846]; coumarin [PMID 35688186]; cyclosporin A [PMID 25562108, 27989131]; dicrotophos [PMID 28302478]; ethanol [PMID 29432896]; fulvestrant [PMID 31601247]; isobutanol [PMID 29432896]; ivermectin [PMID 32959892]; ozone [PMID 35430440]; quercetin [PMID 21632981].
MAP7D1 is affected by temozolomide [PMID 31758290]; tunicamycin [PMID 29453283]; urethane [PMID 28818685]; valproic acid [PMID 25979313].
MAP7D1 is in a complex with RORA.